Organism: Homo sapiens

Regulation collected from pathway and interaction resources:
- EFNB2 (Ephrin-B2) acts on [this gene product] [CellTalkDB, Cellinker, EMBRACE, Fantom5, HPRD, Ramilowski2015, connectomeDB2020, iTALK; PMID 15047175]
- EFNB3 (Ephrin-B3) acts on [this gene product] [CellTalkDB, Cellinker, EMBRACE, Fantom5, HPRD, Ramilowski2015, connectomeDB2020, iTALK; PMID 15047175]
- EGF (Pro-epidermal growth factor) acts on [this gene product] [CellTalkDB; PMID 21494248]

Intercellular roles and location: adhesion, cell adhesion, cell surface, cell surface enzyme, plasma membrane, receptor, transmembrane

Target: RHBDL2
Identifier: Q9NX52
Protein name: Rhomboid-related protein 2